Organism: Bacillus subtilis 168
Source: DBTBS 4.1

Genes; Synonyms; Direction; Genome position; function, COG ID and conserved groups, where given
yqxD; yqfM; -; 2603373..2603867; COG1671S
dnaG; dnaE; -; 2601528..2603339; COG0358L; dnaG-OYP-1 dnaG-OYP-2 dnaG-STA dnaG-STR dnaE-STA dnaE-STR
sigA; crsA; -; 2600214..2601329; COG0568K; sigA-STA
Operon evidence: subcloning into a terminator-probe plasmid
Reference: Wang LF & Doi RH (1986), Wang LF & Doi RH (1987)
Comments: Internal promoters in front of dnaG and sigA. For the dnaG-sigA transcript, dnaG is transcribed but not translated.
Binding factor
Regulation; Location; Absolute position; Binding seq.(cis-element); Experimental evidence
SigA; Promoter; -42:+5; 2604022..2604068; AACAATAGCATCTTTGTGAAGTTTGTATTATAATAAAAAATTGTGAT
Wang LF, et al. (1987): S1
SigA; Promoter; -42:+4; 2604050..2604095; TGGCTGTGCCAAAAGGGAATAATGAAAAACAATAGCATCTTTGTGA
Wang LF, et al. (1987): S1
SigB; Promoter; -41:+8; 2604059..2604107; ATCCTGGGTTTTTGGCTGTGCCAAAAGGGAATAATGAAAAACAATAGCA
Liao CT, et al. (1999): PE
SigA; Promoter; -43:+4; 2603967..2604013; TAATTTTAGGTTTAAGGATCGTGTGATACGAATAAACTATTATGGGT
Qi FX, et al. (1991): PE DB
SigH; Promoter; -42:+7; 2603346..2603394; CGATGAAGGGATTTTGCACTAAAGCATCGAATAATGTACGACGGAGTGT
Qi FX & Doi RH (1990): PE RG
SigH; Promoter; -46:+5; 2603836..2603886; GCTTTTATGCAGGAGTTTAATGGAGGGATGGAGAATTACTCTTCTTAATGA
Carter HL 3rd, et al. (1988): PE DB RG
Spo0A; Negative; ND; ND; ND
Molle V, et al. (2003): GS CH
SigD; Promoter; ND; 2601522..2601574; CTTCTTTGGCTCAAGAAATCGTTACATTGAACCGATCTTTAAAATAACTGGAG
Wang LF, et al. (1985): HM Briat JF, et al. (1985): S1
Terminator sequence; Absolute position; Position from stop codon; Free energy [kcal/mol]
Downstream of
AAGATGGAACGGGTCTTGAAGATCCGTTCTTCTTTTTTTAAAAAGAT >>>>>>>>>>> <<<<<<<<<<<
sigA

Regulated operon: yqxD-dnaG-sigA
